MNXR123627: cis-delta17-3-hydroxyC36:1-[acyl-carrier protein] dehydratase

Reaction: O-{S-[(3R,17Z)-3-hydroxyhexatriacontenoylpantetheine]-4'-phosphoryl}-L-serine(1-) residue = O-[S-(2E,17Z-hexatriacontadienoylpantetheine)-4'-phosphoryl]-L-serine(1-) residue + H2O
Mass and charge balanced.
Compounds:
- O-{S-[(3R,17Z)-3-hydroxyhexatriacontenoylpantetheine]-4'-phosphoryl}-L-serine(1-) residue (MNXM11081; chebi:87917), C50H93N3O10PS*2, charge -1, SMILES [*]N[C@@H](COP(=O)([O-])OCC(C)(C)[C@@H](O)C(=O)NCCC(=O)NCCSC(=O)C[C@H](O)CCCCCCCCCCCCC/C=C\CCCCCCCCCCCCCCCCCC)C([*])=O
- O-[S-(2E,17Z-hexatriacontadienoylpantetheine)-4'-phosphoryl]-L-serine(1-) residue (MNXM13124; chebi:87918), C50H91N3O9PS*2, charge -1, SMILES [*]N[C@@H](COP(=O)([O-])OCC(C)(C)[C@@H](O)C(=O)NCCC(=O)NCCSC(=O)/C=C/CCCCCCCCCCCCC/C=C\CCCCCCCCCCCCCCCCCC)C([*])=O
- H2O (WATER; mnx:WATER), H2O, charge 0, SMILES [H]O[H]
EC numbers: 4.2.1.M1

The same reaction in each source database:
- MetaCyc RXN1G-912: a cis-delta17-3-hydroxyC36:1-[acp] => a trans-delta2-cis-delta17-C36:2-[acp] + H2O
- ModelSEED rxn26720 (cis-delta17-3-hydroxyC36:1-[acyl-carrier protein] dehydratase; RXN1G-912.c): a cis-delta17-3-hydroxyC36:1-[acp] = H2O + a trans-delta2-cis-delta17-C36:2-[acp]
